2-dehydro-3-deoxy-D-gluconate:H+ symporter (2-keto-3-deoxygluconate permease, kdgT, UniProt P0A712)

Organism: Escherichia coli K-12

Function
Involved in 2-keto-3-deoxygluconate:hydrogen symporter activity. The 2-keto-3-deoxygluconate permease transports the degraded pectin products into the bacterial cell, where they serve as carbon and energy sources. This is a hydrogen coupled transport system.

Transport
2-Keto-3-deoxy-D-gluconic acid: Periplasmic Space => Cytosol; Hydrogen Ion: Periplasmic Space => Cytosol; transporter in Inner Membrane